RHOBTB2: pathway-derived functional interactions
Reactome functional interaction network. Organism: Homo sapiens.

RHOBTB2 is acted on by [catalysis] CDC37, HSP90AA1, HSP90AB1.
RHOBTB2 is acted on by [expression control] NR3C1.
RHOBTB2 is functionally linked, without direction, to [same complex, shared input] CUL3, MSI2.